MNXR126673: Ceramide-1 hydroxylase (24C)

Reaction: H(+) + N-tetracosanoylsphinganine + O2 + NADPH = NADP(+) + N-tetracosanoyl-(4R)-hydroxysphinganine + H2O
Mass and charge balanced.
Compounds:
- H(+) (MNXM1; mnx:PROTON), H, charge 1, SMILES [H+]
- N-tetracosanoylsphinganine (MNXM64020; chebi:52961), C42H85NO3, charge 0, SMILES CCCCCCCCCCCCCCCCCCCCCCCC(=O)N[C@@H](CO)[C@H](O)CCCCCCCCCCCCCCC
- O2 (MNXM735438; chebi:15379), O2, charge 0, SMILES O=O
- NADPH (MNXM738702; chebi:57783), C21H26N7O17P3, charge -4, SMILES NC(=O)C1=CN([C@@H]2O[C@H](COP(=O)([O-])OP(=O)([O-])OC[C@H]3O[C@@H](N4C=NC5=C4N=CN=C5N)[C@H](OP(=O)([O-])[O-])[C@@H]3O)[C@@H](O)[C@H]2O)C=CC1
- NADP(+) (MNXM5; chebi:58349), C21H25N7O17P3, charge -3, SMILES NC(=O)C1=CC=C[N+]([C@@H]2O[C@H](COP(=O)([O-])OP(=O)([O-])OC[C@H]3O[C@@H](N4C=NC5=C4N=CN=C5N)[C@H](OP(=O)([O-])[O-])[C@@H]3O)[C@@H](O)[C@H]2O)=C1
- N-tetracosanoyl-(4R)-hydroxysphinganine (MNXM64019; chebi:52979), C42H85NO4, charge 0, SMILES CCCCCCCCCCCCCCCCCCCCCCCC(=O)N[C@@H](CO)[C@H](O)[C@H](O)CCCCCCCCCCCCCC
- H2O (WATER; mnx:WATER), H2O, charge 0, SMILES [H]O[H]

The same reaction in each source database:
- ModelSEED rxn09609 (Ceramide-1 hydroxylase (24C); CERH124): NADPH + O2 + H+ + Ceramide-1 Sphinganine:n-C24:0) = H2O + NADP + Ceramide-2 Phytosphingosine:n-C24:0)
